Folic Acid (part 26 of 43)
Mus musculus, Comparative Toxicogenomics Database, MeSH D005492

- [1,2-Dimethylhydrazine co-treated with Folic Acid] results in decreased expression of NPRL2 mRNA (PMID 22206623)
- [1,2-Dimethylhydrazine co-treated with Folic Acid] results in decreased expression of NPTN mRNA (PMID 22206623)
- [Methionine deficiency co-treated with Choline deficiency co-treated with Folic Acid deficiency] results in increased methylation of NPTX2 gene (PMID 20938992)
- [Methionine deficiency co-treated with Choline deficiency co-treated with Folic Acid deficiency] results in increased expression of NPY mRNA (PMID 20938992)
- [1,2-Dimethylhydrazine co-treated with Folic Acid] results in decreased expression of NQO1 mRNA (PMID 22206623)
- [Vitamin B 6 co-treated with Vitamin B 12 co-treated with Folic Acid] inhibits the reaction [[Air Pollutants results in increased abundance of Particulate Matter] which results in decreased expression of NQO1 protein] (PMID 37263574)
- [1,2-Dimethylhydrazine co-treated with Folic Acid] results in decreased expression of NQO2 mRNA (PMID 22206623)
- [1,2-Dimethylhydrazine co-treated with Folic Acid] results in decreased expression of NR1D2 mRNA (PMID 22206623)
- [Methionine deficiency co-treated with Choline deficiency co-treated with Folic Acid deficiency] results in increased methylation of NR1D2 gene (PMID 20938992)
- [1,2-Dimethylhydrazine co-treated with Folic Acid] results in increased expression of NR1H2 mRNA (PMID 22206623)
- [Methionine deficiency co-treated with Choline deficiency co-treated with Folic Acid deficiency] results in decreased methylation of NR1H2 gene (PMID 20938992)
- [Methionine deficiency co-treated with Choline deficiency co-treated with Folic Acid deficiency] results in decreased expression of NR1I2 mRNA (PMID 20938992)
- [Methionine deficiency co-treated with Choline deficiency co-treated with Folic Acid deficiency] results in decreased expression of NR2C1 mRNA (PMID 20938992)
- [1,2-Dimethylhydrazine co-treated with Folic Acid] results in decreased expression of NR2C2AP mRNA (PMID 22206623)
- [1,2-Dimethylhydrazine co-treated with Folic Acid] results in decreased expression of NR2F2 mRNA (PMID 22206623)
- [Methionine deficiency co-treated with Choline deficiency co-treated with Folic Acid deficiency] results in decreased expression of NR2F2 mRNA (PMID 20938992)
- [Methionine deficiency co-treated with Choline deficiency co-treated with Folic Acid deficiency] results in decreased methylation of NR2F2 gene (PMID 20938992)
- [1,2-Dimethylhydrazine co-treated with Folic Acid] results in decreased expression of NR2F6 mRNA (PMID 22206623)
- Folic Acid affects the splicing of and affects the expression of NR3C1 mRNA (PMID 30920123)
- [Methionine deficiency co-treated with Choline deficiency co-treated with Folic Acid deficiency] results in decreased methylation of NR3C1 gene (PMID 20938992)
- [Methionine deficiency co-treated with Choline deficiency co-treated with Folic Acid deficiency] results in increased methylation of NR3C2 gene (PMID 20938992)
- [1,2-Dimethylhydrazine co-treated with Folic Acid] results in decreased expression of NR4A1 mRNA (PMID 22206623)
- [Methionine deficiency co-treated with Choline deficiency co-treated with Folic Acid deficiency] results in decreased methylation of NR4A2 gene (PMID 20938992)
- [Methionine deficiency co-treated with Choline deficiency co-treated with Folic Acid deficiency] results in increased methylation of and results in decreased expression of NR5A2 (PMID 20938992)
- [Methionine deficiency co-treated with Choline deficiency co-treated with Folic Acid deficiency] results in increased methylation of NR5A2 gene (PMID 20938992)
- [Methionine deficiency co-treated with Choline deficiency co-treated with Folic Acid deficiency] results in increased expression of NRADD mRNA (PMID 20938992)
- [1,2-Dimethylhydrazine co-treated with Folic Acid] results in decreased expression of NRAP mRNA (PMID 22206623)
- [1,2-Dimethylhydrazine co-treated with Folic Acid] results in decreased expression of NRAS mRNA (PMID 22206623)
- [1,2-Dimethylhydrazine co-treated with Folic Acid] results in decreased expression of NRBF2 mRNA (PMID 22206623)
- [1,2-Dimethylhydrazine co-treated with Folic Acid] results in increased expression of NRBP1 mRNA (PMID 22206623)
- [Methionine deficiency co-treated with Choline deficiency co-treated with Folic Acid deficiency] results in increased methylation of NRBP1 gene (PMID 20938992)
- [Methionine deficiency co-treated with Choline deficiency co-treated with Folic Acid deficiency] results in increased methylation of NRBP2 gene (PMID 20938992)
- [Methionine deficiency co-treated with Choline deficiency co-treated with Folic Acid deficiency] results in increased expression of NRG1 mRNA (PMID 20938992)
- [Methionine deficiency co-treated with Choline deficiency co-treated with Folic Acid deficiency] results in decreased methylation of NRIP1 gene (PMID 20938992)
- [Methionine deficiency co-treated with Choline deficiency co-treated with Folic Acid deficiency] results in decreased methylation of and results in increased expression of NRM (PMID 20938992)
- [Methionine deficiency co-treated with Choline deficiency co-treated with Folic Acid deficiency] results in decreased methylation of NRM gene (PMID 20938992)
- Folic Acid inhibits the reaction [1,2-Dimethylhydrazine results in decreased expression of NRN1 mRNA] (PMID 22206623)
- [Methionine deficiency co-treated with Choline deficiency co-treated with Folic Acid deficiency] results in decreased expression of NRP1 mRNA (PMID 20938992)
- Folic Acid inhibits the reaction [1,2-Dimethylhydrazine results in increased expression of NRP2 mRNA] (PMID 22206623)
- Folic Acid inhibits the reaction [1,2-Dimethylhydrazine results in decreased expression of NRSN1 mRNA] (PMID 22206623)
- [1,2-Dimethylhydrazine co-treated with Folic Acid] results in increased expression of NRTN mRNA (PMID 22206623)
- Folic Acid inhibits the reaction [1,2-Dimethylhydrazine results in decreased expression of NRXN2 mRNA] (PMID 22206623)
- [Methionine deficiency co-treated with Choline deficiency co-treated with Folic Acid deficiency] results in increased expression of NRXN2 mRNA (PMID 20938992)
- [1,2-Dimethylhydrazine co-treated with Folic Acid] results in decreased expression of NSA2 mRNA (PMID 22206623)
- [1,2-Dimethylhydrazine co-treated with Folic Acid] results in decreased expression of NSFL1C mRNA (PMID 22206623)
- [Methionine deficiency co-treated with Choline deficiency co-treated with Folic Acid deficiency] results in decreased methylation of NSG1 gene (PMID 20938992)
- [1,2-Dimethylhydrazine co-treated with Folic Acid] results in increased expression of NSG2 mRNA (PMID 22206623)
- [1,2-Dimethylhydrazine co-treated with Folic Acid] results in increased expression of NSMAF mRNA (PMID 22206623)
- [1,2-Dimethylhydrazine co-treated with Folic Acid] results in decreased expression of NSMCE1 mRNA (PMID 22206623)
- [1,2-Dimethylhydrazine co-treated with Folic Acid] results in decreased expression of NSMCE4A mRNA (PMID 22206623)
- [1,2-Dimethylhydrazine co-treated with Folic Acid] results in increased expression of NSMF mRNA (PMID 22206623)
- [Methionine deficiency co-treated with Choline deficiency co-treated with Folic Acid deficiency] results in increased methylation of NSUN7 gene (PMID 20938992)
- [Methionine deficiency co-treated with Choline deficiency co-treated with Folic Acid deficiency] results in increased expression of NT5DC2 mRNA (PMID 20938992)
- [Choline deficiency co-treated with Folic Acid deficiency co-treated with Methionine deficiency] results in increased expression of NT5E mRNA (PMID 29127188)
- [Methionine deficiency co-treated with Choline deficiency co-treated with Folic Acid deficiency] results in increased expression of NT5E mRNA (PMID 20938992)
- [1,2-Dimethylhydrazine co-treated with Folic Acid] results in decreased expression of NT5M mRNA (PMID 22206623)
- Folic Acid inhibits the reaction [1,2-Dimethylhydrazine results in decreased expression of NTAN1 mRNA] (PMID 22206623)
- [1,2-Dimethylhydrazine co-treated with Folic Acid] results in decreased expression of NTMT1 mRNA (PMID 22206623)
- [Methionine deficiency co-treated with Choline deficiency co-treated with Folic Acid deficiency] results in decreased expression of NTN3 mRNA (PMID 20938992)
- [Methionine deficiency co-treated with Choline deficiency co-treated with Folic Acid deficiency] results in decreased methylation of NTNG1 gene (PMID 20938992)
- [1,2-Dimethylhydrazine co-treated with Folic Acid] results in decreased expression of NTPCR mRNA (PMID 22206623)
- [Methionine deficiency co-treated with Choline deficiency co-treated with Folic Acid deficiency] results in increased expression of NTRK2 mRNA (PMID 20938992)
- [Methionine deficiency co-treated with Choline deficiency co-treated with Folic Acid deficiency] results in decreased methylation of NTRK3 gene (PMID 20938992)
- [Methionine deficiency co-treated with Choline deficiency co-treated with Folic Acid deficiency] results in increased methylation of NUAK1 gene (PMID 20938992)
- [1,2-Dimethylhydrazine co-treated with Folic Acid] results in increased expression of NUB1 mRNA (PMID 22206623)
- [1,2-Dimethylhydrazine co-treated with Folic Acid] results in decreased expression of NUBP2 mRNA (PMID 22206623)
- [1,2-Dimethylhydrazine co-treated with Folic Acid] results in decreased expression of NUCB1 mRNA (PMID 22206623)
- [Methionine deficiency co-treated with Choline deficiency co-treated with Folic Acid deficiency] results in increased expression of NUCB2 mRNA (PMID 20938992)
- [Methionine deficiency co-treated with Choline deficiency co-treated with Folic Acid deficiency] results in increased methylation of NUCB2 gene (PMID 20938992)
- [1,2-Dimethylhydrazine co-treated with Folic Acid] results in increased expression of NUDCD3 mRNA (PMID 22206623)
- Folic Acid inhibits the reaction [1,2-Dimethylhydrazine results in increased expression of NUDT1 mRNA] (PMID 22206623)
- [1,2-Dimethylhydrazine co-treated with Folic Acid] results in decreased expression of NUDT14 mRNA (PMID 22206623)
- [1,2-Dimethylhydrazine co-treated with Folic Acid] results in decreased expression of NUDT16L1 mRNA (PMID 22206623)
- [Methionine deficiency co-treated with Choline deficiency co-treated with Folic Acid deficiency] results in increased expression of NUDT18 mRNA (PMID 20938992)
- [1,2-Dimethylhydrazine co-treated with Folic Acid] results in decreased expression of NUDT19 mRNA (PMID 22206623)
- [Methionine deficiency co-treated with Choline deficiency co-treated with Folic Acid deficiency] results in decreased methylation of NUDT19 gene (PMID 20938992)
- [1,2-Dimethylhydrazine co-treated with Folic Acid] results in decreased expression of NUDT2 mRNA (PMID 22206623)
- [1,2-Dimethylhydrazine co-treated with Folic Acid] results in decreased expression of NUDT21 mRNA (PMID 22206623)
- [1,2-Dimethylhydrazine co-treated with Folic Acid] results in decreased expression of NUDT22 mRNA (PMID 22206623)
- [1,2-Dimethylhydrazine co-treated with Folic Acid] results in increased expression of NUDT5 mRNA (PMID 22206623)
- [Choline deficiency co-treated with Folic Acid deficiency co-treated with Methionine deficiency] results in decreased expression of NUDT7 mRNA (PMID 29127188)
- [1,2-Dimethylhydrazine co-treated with Folic Acid] results in decreased expression of NUDT9 mRNA (PMID 22206623)
- [Methionine deficiency co-treated with Choline deficiency co-treated with Folic Acid deficiency] results in increased expression of NUF2 mRNA (PMID 20938992)
- [1,2-Dimethylhydrazine co-treated with Folic Acid] results in increased expression of NUMA1 mRNA (PMID 22206623)
- [1,2-Dimethylhydrazine co-treated with Folic Acid] results in decreased expression of NUP133 mRNA (PMID 22206623)
- [Methionine deficiency co-treated with Choline deficiency co-treated with Folic Acid deficiency] results in decreased methylation of NUP153 gene (PMID 20938992)
- [Methionine deficiency co-treated with Choline deficiency co-treated with Folic Acid deficiency] results in decreased expression of NUP155 mRNA (PMID 20938992)
- [1,2-Dimethylhydrazine co-treated with Folic Acid] results in decreased expression of NUP210 mRNA (PMID 22206623)
- [1,2-Dimethylhydrazine co-treated with Folic Acid] results in decreased expression of NUP54 mRNA (PMID 22206623)
- [1,2-Dimethylhydrazine co-treated with Folic Acid] results in increased expression of NUP62 mRNA (PMID 22206623)
- [1,2-Dimethylhydrazine co-treated with Folic Acid] results in decreased expression of NUP85 mRNA (PMID 22206623)
- Folic Acid inhibits the reaction [1,2-Dimethylhydrazine results in increased expression of NUP93 mRNA] (PMID 22206623)
- [1,2-Dimethylhydrazine co-treated with Folic Acid] results in decreased expression of NUPR1 mRNA (PMID 22206623)
- [Methionine deficiency co-treated with Choline deficiency co-treated with Folic Acid deficiency] results in increased expression of NUPR1 mRNA (PMID 20938992)
- [1,2-Dimethylhydrazine co-treated with Folic Acid] results in decreased expression of NUS1 mRNA (PMID 22206623)
- [Methionine deficiency co-treated with Choline deficiency co-treated with Folic Acid deficiency] results in increased expression of NUSAP1 mRNA (PMID 20938992)
- [1,2-Dimethylhydrazine co-treated with Folic Acid] results in decreased expression of NUTF2 mRNA (PMID 22206623)
- [Methionine deficiency co-treated with Choline deficiency co-treated with Folic Acid deficiency] results in increased expression of NUTF2 mRNA (PMID 20938992)
- [1,2-Dimethylhydrazine co-treated with Folic Acid] results in increased expression of NXN mRNA (PMID 22206623)
- [Methionine deficiency co-treated with Choline deficiency co-treated with Folic Acid deficiency] results in increased methylation of NXN gene (PMID 20938992)
- [Methionine deficiency co-treated with Choline deficiency co-treated with Folic Acid deficiency] results in decreased methylation of NXPH1 gene (PMID 20938992)
- Folic Acid inhibits the reaction [1,2-Dimethylhydrazine results in decreased expression of NXT2 mRNA] (PMID 22206623)
- [1,2-Dimethylhydrazine co-treated with Folic Acid] results in decreased expression of OASL2 mRNA (PMID 22206623)
- [1,2-Dimethylhydrazine co-treated with Folic Acid] results in decreased expression of OAT mRNA (PMID 22206623)
- [1,2-Dimethylhydrazine co-treated with Folic Acid] results in increased expression of OAZ1 mRNA (PMID 22206623)
- [Methionine deficiency co-treated with Choline deficiency co-treated with Folic Acid deficiency] results in decreased methylation of OAZ1 gene (PMID 20938992)
- [Methionine deficiency co-treated with Choline deficiency co-treated with Folic Acid deficiency] results in decreased methylation of OBSL1 gene (PMID 20938992)
- [1,2-Dimethylhydrazine co-treated with Folic Acid] results in decreased expression of OCIAD1 mRNA (PMID 22206623)
- [Methionine deficiency co-treated with Choline deficiency co-treated with Folic Acid deficiency] results in decreased methylation of and results in increased expression of OCLN (PMID 20938992)
- [Methionine deficiency co-treated with Choline deficiency co-treated with Folic Acid deficiency] results in increased methylation of OCLN gene (PMID 20938992)
- Folic Acid inhibits the reaction [1,2-Dimethylhydrazine results in decreased expression of OCRL mRNA] (PMID 22206623)
- [Methionine deficiency co-treated with Choline deficiency co-treated with Folic Acid deficiency] results in increased expression of OCRL mRNA (PMID 20938992)
- [1,2-Dimethylhydrazine co-treated with Folic Acid] results in decreased expression of ODC1 mRNA (PMID 22206623)
- [Methionine deficiency co-treated with Choline deficiency co-treated with Folic Acid deficiency] results in increased expression of ODC1 mRNA (PMID 20938992)
- [1,2-Dimethylhydrazine co-treated with Folic Acid] results in decreased expression of ODF2 mRNA (PMID 22206623)
- [Methionine deficiency co-treated with Choline deficiency co-treated with Folic Acid deficiency] results in decreased expression of OGA mRNA (PMID 20938992)
- [1,2-Dimethylhydrazine co-treated with Folic Acid] results in increased expression of OGDH mRNA (PMID 22206623)
- [Methionine deficiency co-treated with Choline deficiency co-treated with Folic Acid deficiency] results in increased methylation of OGDH gene (PMID 20938992)
- Folic Acid inhibits the reaction [1,2-Dimethylhydrazine results in decreased expression of OGFOD1 mRNA] (PMID 22206623)
- [Methionine deficiency co-treated with Choline deficiency co-treated with Folic Acid deficiency] results in decreased expression of OGFOD1 mRNA (PMID 20938992)
- [Methionine deficiency co-treated with Choline deficiency co-treated with Folic Acid deficiency] results in decreased methylation of OGFOD2 gene (PMID 20938992)
- [1,2-Dimethylhydrazine co-treated with Folic Acid] results in decreased expression of OGFOD3 mRNA (PMID 22206623)
- [1,2-Dimethylhydrazine co-treated with Folic Acid] results in decreased expression of OGT mRNA (PMID 22206623)
- [Methionine deficiency co-treated with Choline deficiency co-treated with Folic Acid deficiency] results in decreased expression of OIT3 mRNA (PMID 20938992)
- [1,2-Dimethylhydrazine co-treated with Folic Acid] results in decreased expression of OLA1 mRNA (PMID 22206623)
- Folic Acid inhibits the reaction [1,2-Dimethylhydrazine results in increased expression of OLFML3 mRNA] (PMID 22206623)
- [Methionine deficiency co-treated with Choline deficiency co-treated with Folic Acid deficiency] results in increased expression of OLFML3 mRNA (PMID 20938992)
- [Methionine deficiency co-treated with Choline deficiency co-treated with Folic Acid deficiency] results in increased methylation of OLIG2 gene (PMID 20938992)
- [Methionine deficiency co-treated with Choline deficiency co-treated with Folic Acid deficiency] results in decreased methylation of OLIG3 gene (PMID 20938992)
- [Methionine deficiency co-treated with Choline deficiency co-treated with Folic Acid deficiency] results in increased methylation of ONECUT1 gene (PMID 20938992)
- [Methionine deficiency co-treated with Choline deficiency co-treated with Folic Acid deficiency] results in increased methylation of and results in decreased expression of ONECUT2 (PMID 20938992)
- [Methionine deficiency co-treated with Choline deficiency co-treated with Folic Acid deficiency] results in increased methylation of ONECUT2 gene (PMID 20938992)
- Folic Acid inhibits the reaction [1,2-Dimethylhydrazine results in decreased expression of OPA1 mRNA] (PMID 22206623)
- Folic Acid inhibits the reaction [1,2-Dimethylhydrazine results in increased expression of OPA3 mRNA] (PMID 22206623)
- [1,2-Dimethylhydrazine co-treated with Folic Acid] results in decreased expression of OPHN1 mRNA (PMID 22206623)
- [Methionine deficiency co-treated with Choline deficiency co-treated with Folic Acid deficiency] results in increased expression of OPHN1 mRNA (PMID 20938992)
- [1,2-Dimethylhydrazine co-treated with Folic Acid] results in decreased expression of OPLAH mRNA (PMID 22206623)
- Folic Acid inhibits the reaction [1,2-Dimethylhydrazine results in decreased expression of OR10D1B mRNA] (PMID 22206623)
- [Methionine deficiency co-treated with Choline deficiency co-treated with Folic Acid deficiency] results in decreased expression of OR10P1 mRNA (PMID 20938992)
- Folic Acid inhibits the reaction [1,2-Dimethylhydrazine results in decreased expression of OR12D13 mRNA] (PMID 22206623)
- [Methionine deficiency co-treated with Choline deficiency co-treated with Folic Acid deficiency] results in decreased expression of OR12E13 mRNA (PMID 20938992)
- Folic Acid inhibits the reaction [1,2-Dimethylhydrazine results in decreased expression of OR13L2 mRNA] (PMID 22206623)
- [Methionine deficiency co-treated with Choline deficiency co-treated with Folic Acid deficiency] results in decreased expression of OR14J3 mRNA (PMID 20938992)
- [1,2-Dimethylhydrazine co-treated with Folic Acid] results in increased expression of OR1E31 mRNA (PMID 22206623)
- [Methionine deficiency co-treated with Choline deficiency co-treated with Folic Acid deficiency] results in decreased expression of OR2O1 mRNA (PMID 20938992)
- [Methionine deficiency co-treated with Choline deficiency co-treated with Folic Acid deficiency] results in increased expression of OR2Y13 mRNA (PMID 20938992)
- Folic Acid inhibits the reaction [1,2-Dimethylhydrazine results in decreased expression of OR2Y14 mRNA] (PMID 22206623)
- [Methionine deficiency co-treated with Choline deficiency co-treated with Folic Acid deficiency] results in decreased expression of OR4C110 mRNA (PMID 20938992)
- [Methionine deficiency co-treated with Choline deficiency co-treated with Folic Acid deficiency] results in increased expression of OR4C35 mRNA (PMID 20938992)
- Folic Acid inhibits the reaction [1,2-Dimethylhydrazine results in decreased expression of OR4G17 mRNA] (PMID 22206623)
- Folic Acid inhibits the reaction [1,2-Dimethylhydrazine results in decreased expression of OR51AF1 mRNA] (PMID 22206623)
- Folic Acid inhibits the reaction [1,2-Dimethylhydrazine results in decreased expression of OR51Q1 mRNA] (PMID 22206623)
- Folic Acid inhibits the reaction [1,2-Dimethylhydrazine results in decreased expression of OR52AE7 mRNA] (PMID 22206623)
- Folic Acid inhibits the reaction [1,2-Dimethylhydrazine results in decreased expression of OR52B3 mRNA] (PMID 22206623)
- Folic Acid inhibits the reaction [1,2-Dimethylhydrazine results in decreased expression of OR52R1C mRNA] (PMID 22206623)
- [1,2-Dimethylhydrazine co-treated with Folic Acid] results in increased expression of OR52Z12 mRNA (PMID 22206623)
- Folic Acid inhibits the reaction [1,2-Dimethylhydrazine results in decreased expression of OR55B4 mRNA] (PMID 22206623)
- [Doxorubicin co-treated with Folic Acid] results in increased expression of OR5M3B mRNA (PMID 28608983)
- [Doxorubicin co-treated with Folic Acid] results in increased expression of OR5P66 mRNA (PMID 28608983)
- Folic Acid inhibits the reaction [1,2-Dimethylhydrazine results in decreased expression of OR6B13 mRNA] (PMID 22206623)
- Folic Acid inhibits the reaction [1,2-Dimethylhydrazine results in decreased expression of OR6C74 mRNA] (PMID 22206623)
- [Doxorubicin co-treated with Folic Acid] results in increased expression of OR6F1 mRNA (PMID 28608983)
- [1,2-Dimethylhydrazine co-treated with Folic Acid] results in increased expression of OR8D6 mRNA (PMID 22206623)
- [Doxorubicin co-treated with Folic Acid] results in increased expression of OR8K20 mRNA (PMID 28608983)
- [Methionine deficiency co-treated with Choline deficiency co-treated with Folic Acid deficiency] results in decreased expression of OR9G8 mRNA (PMID 20938992)
- Folic Acid inhibits the reaction [1,2-Dimethylhydrazine results in increased expression of ORAI1 mRNA] (PMID 22206623)
- [Methionine deficiency co-treated with Choline deficiency co-treated with Folic Acid deficiency] results in decreased methylation of ORAI1 gene (PMID 20938992)
- [Methionine deficiency co-treated with Choline deficiency co-treated with Folic Acid deficiency] results in increased expression of ORAI2 mRNA (PMID 20938992)
- [1,2-Dimethylhydrazine co-treated with Folic Acid] results in decreased expression of ORAI3 mRNA (PMID 22206623)
- [1,2-Dimethylhydrazine co-treated with Folic Acid] results in decreased expression of ORC3 mRNA (PMID 22206623)
- [1,2-Dimethylhydrazine co-treated with Folic Acid] results in decreased expression of ORC6 mRNA (PMID 22206623)
- icariin inhibits the reaction [Folic Acid results in increased expression of ORM1 protein] (PMID 38272249)
- [Methionine deficiency co-treated with Choline deficiency co-treated with Folic Acid deficiency] results in increased expression of ORM3 mRNA (PMID 20938992)
- [1,2-Dimethylhydrazine co-treated with Folic Acid] results in decreased expression of ORMDL1 mRNA (PMID 22206623)
- [1,2-Dimethylhydrazine co-treated with Folic Acid] results in decreased expression of ORMDL2 mRNA (PMID 22206623)
- [Methionine deficiency co-treated with Choline deficiency co-treated with Folic Acid deficiency] results in decreased methylation of OSBP2 gene (PMID 20938992)
- Folic Acid inhibits the reaction [1,2-Dimethylhydrazine results in decreased expression of OSBPL11 mRNA] (PMID 22206623)
- [1,2-Dimethylhydrazine co-treated with Folic Acid] results in decreased expression of OSBPL1A mRNA (PMID 22206623)
- [Methionine deficiency co-treated with Choline deficiency co-treated with Folic Acid deficiency] results in decreased methylation of OSBPL1A gene (PMID 20938992)
- [1,2-Dimethylhydrazine co-treated with Folic Acid] results in decreased expression of OSBPL2 mRNA (PMID 22206623)
- [1,2-Dimethylhydrazine co-treated with Folic Acid] results in decreased expression of OSBPL3 mRNA (PMID 22206623)
- [Methionine deficiency co-treated with Choline deficiency co-treated with Folic Acid deficiency] results in increased methylation of OSBPL6 gene (PMID 20938992)
- [1,2-Dimethylhydrazine co-treated with Folic Acid] results in decreased expression of OSBPL7 mRNA (PMID 22206623)
- [Methionine deficiency co-treated with Choline deficiency co-treated with Folic Acid deficiency] results in increased expression of OSBPL7 mRNA (PMID 20938992)
- [1,2-Dimethylhydrazine co-treated with Folic Acid] results in decreased expression of OSGEP mRNA (PMID 22206623)
- [1,2-Dimethylhydrazine co-treated with Folic Acid] results in decreased expression of OSGEPL1 mRNA (PMID 22206623)
- [1,2-Dimethylhydrazine co-treated with Folic Acid] results in decreased expression of OSGIN1 mRNA (PMID 22206623)
- [Methionine deficiency co-treated with Choline deficiency co-treated with Folic Acid deficiency] results in decreased methylation of OSGIN2 gene (PMID 20938992)
- [1,2-Dimethylhydrazine co-treated with Folic Acid] results in increased expression of OSMR mRNA (PMID 22206623)
- [Methionine deficiency co-treated with Choline deficiency co-treated with Folic Acid deficiency] results in increased expression of OSMR mRNA (PMID 20938992)
- [Methionine deficiency co-treated with Choline deficiency co-treated with Folic Acid deficiency] results in decreased methylation of OSR2 gene (PMID 20938992)
- [1,2-Dimethylhydrazine co-treated with Folic Acid] results in decreased expression of OST4 mRNA (PMID 22206623)
- [1,2-Dimethylhydrazine co-treated with Folic Acid] results in decreased expression of OSTC mRNA (PMID 22206623)
- [1,2-Dimethylhydrazine co-treated with Folic Acid] results in decreased expression of OSTF1 mRNA (PMID 22206623)
- [Methionine deficiency co-treated with Choline deficiency co-treated with Folic Acid deficiency] results in decreased methylation of OTOP1 gene (PMID 20938992)
- [Methionine deficiency co-treated with Choline deficiency co-treated with Folic Acid deficiency] results in decreased methylation of OTP gene (PMID 20938992)
- [Methionine deficiency co-treated with Choline deficiency co-treated with Folic Acid deficiency] results in increased methylation of OTUB2 gene (PMID 20938992)
- Folic Acid inhibits the reaction [1,2-Dimethylhydrazine results in decreased expression of OTUD4 mRNA] (PMID 22206623)
- [Methionine deficiency co-treated with Choline deficiency co-treated with Folic Acid deficiency] results in decreased expression of OTUD5 mRNA (PMID 20938992)
- [Methionine deficiency co-treated with Choline deficiency co-treated with Folic Acid deficiency] results in decreased methylation of OTUD5 gene (PMID 20938992)
- [1,2-Dimethylhydrazine co-treated with Folic Acid] results in decreased expression of OTUD6B mRNA (PMID 22206623)
- [1,2-Dimethylhydrazine co-treated with Folic Acid] results in decreased expression of OTULIN mRNA (PMID 22206623)
- [Methionine deficiency co-treated with Choline deficiency co-treated with Folic Acid deficiency] results in decreased methylation of OTX1 gene (PMID 20938992)
- [Methionine deficiency co-treated with Choline deficiency co-treated with Folic Acid deficiency] results in increased methylation of OTX2 gene (PMID 20938992)
- [1,2-Dimethylhydrazine co-treated with Folic Acid] results in decreased expression of OVCA2 mRNA (PMID 22206623)
- [1,2-Dimethylhydrazine co-treated with Folic Acid] results in decreased expression of OVOL2 mRNA (PMID 22206623)
- Folic Acid inhibits the reaction [1,2-Dimethylhydrazine results in decreased expression of OXCT1 mRNA] (PMID 22206623)
- [Methionine deficiency co-treated with Choline deficiency co-treated with Folic Acid deficiency] results in increased expression of OXCT1 mRNA (PMID 20938992)
- [1,2-Dimethylhydrazine co-treated with Folic Acid] results in decreased expression of OXLD1 mRNA (PMID 22206623)
- [1,2-Dimethylhydrazine co-treated with Folic Acid] results in decreased expression of OXNAD1 mRNA (PMID 22206623)
- Folic Acid inhibits the reaction [1,2-Dimethylhydrazine results in decreased expression of OXR1 mRNA] (PMID 22206623)
- Folic Acid inhibits the reaction [1,2-Dimethylhydrazine results in increased expression of OXSR1 mRNA] (PMID 22206623)
- [Methionine deficiency co-treated with Choline deficiency co-treated with Folic Acid deficiency] results in decreased expression of P2RX3 mRNA (PMID 20938992)
- [Methionine deficiency co-treated with Choline deficiency co-treated with Folic Acid deficiency] results in increased expression of P2RX7 mRNA (PMID 20938992)
- [Methionine deficiency co-treated with Choline deficiency co-treated with Folic Acid deficiency] results in increased expression of P2RY10 mRNA (PMID 20938992)
- [Methionine deficiency co-treated with Choline deficiency co-treated with Folic Acid deficiency] results in increased expression of P2RY14 mRNA (PMID 20938992)
- [Methionine deficiency co-treated with Choline deficiency co-treated with Folic Acid deficiency] results in increased methylation of P2RY2 gene (PMID 20938992)
- [1,2-Dimethylhydrazine co-treated with Folic Acid] results in decreased expression of P2RY6 mRNA (PMID 22206623)
